RHEA:43052: 3-(methylthio)propionate--CoA ligase

Enzyme classification: EC 6.2.1.44, 3-(methylthio)propionate--CoA ligase
Equation: 3-(methylsulfanyl)propanoate + ATP + CoA = 3-(methylsulfanyl)propanoyl-CoA + AMP + diphosphate
Participants:
- 3-(methylsulfanyl)propanoate [3-(methylthio)propionate]: CHEBI:49016; formula C4H7O2S, charge -1; SMILES CSCCC(=O)[O-]
- ATP [ATP(4−)]: CHEBI:30616; formula C10H12N5O13P3, charge -4; SMILES Nc1ncnc2c1ncn2[C@@H]1O[C@H](COP(=O)([O-])OP(=O)([O-])OP(=O)([O-])[O-])[C@@H](O)[C@H]1O
- CoA [coenzyme A(4−)]: CHEBI:57287; formula C21H32N7O16P3S, charge -4; SMILES CC(C)(COP(=O)([O-])OP(=O)([O-])OC[C@H]1O[C@@H](n2cnc3c(N)ncnc32)[C@H](O)[C@@H]1OP(=O)([O-])[O-])[C@@H](O)C(=O)NCCC(=O)NCCS
- 3-(methylsulfanyl)propanoyl-CoA [3-(methylthio)propanoyl-CoA(4−)]: CHEBI:82815; formula C25H38N7O17P3S2, charge -4; SMILES CSCCC(=O)SCCNC(=O)CCNC(=O)[C@H](O)C(C)(C)COP(=O)([O-])OP(=O)([O-])OC[C@H]1O[C@@H](n2cnc3c(N)ncnc32)[C@H](O)[C@@H]1OP(=O)([O-])[O-]
- AMP [adenosine 5'-monophosphate(2−)]: CHEBI:456215; formula C10H12N5O7P, charge -2; SMILES Nc1ncnc2c1ncn2[C@@H]1O[C@H](COP(=O)([O-])[O-])[C@@H](O)[C@H]1O
- diphosphate [diphosphate(3−)]: CHEBI:33019; formula HO7P2, charge -3; SMILES O=P([O-])([O-])OP(=O)([O-])O
Reaction SMILES (left to right): CSCCC(=O)[O-].NC1=NC=NC2=C1N=CN2[C@@H]1O[C@H](COP(=O)([O-])OP(=O)([O-])OP(=O)([O-])[O-])[C@@H](O)[C@H]1O.CC(C)(COP(=O)([O-])OP(=O)([O-])OC[C@H]1O[C@@H](N2C=NC3=C2N=CN=C3N)[C@H](O)[C@@H]1OP(=O)([O-])[O-])[C@@H](O)C(=O)NCCC(=O)NCCS>>CSCCC(=O)SCCNC(=O)CCNC(=O)[C@H](O)C(C)(C)COP(=O)([O-])OP(=O)([O-])OC[C@H]1O[C@@H](N2C=NC3=C2N=CN=C3N)[C@H](O)[C@@H]1OP(=O)([O-])[O-].NC1=NC=NC2=C1N=CN2[C@@H]1O[C@H](COP(=O)([O-])[O-])[C@@H](O)[C@H]1O.O=P([O-])([O-])OP(=O)([O-])O
Status: approved, chemically balanced.
Cross-references: MetaCyc RXN-12571; KEGG R10820
Specific form of: a carboxylate + ATP + CoA = an acyl-CoA + AMP + diphosphate (RHEA:24336)

Enzymes curated in Swiss-Prot (2 proteins, 2 organisms):
- Ruegeria lacuscaerulensis (strain DSM 11314 / KCTC 2953 / ITI-1157) (Silicibacter lacuscaerulensis): dmdB, 3-methylmercaptopropionyl-CoA ligase (P0DX84; physiological direction left-to-right; experimental; PMID:30677184)
- Ruegeria pomeroyi (strain ATCC 700808 / DSM 15171 / DSS-3) (Silicibacter pomeroyi): dmdB, 3-methylmercaptopropionyl-CoA ligase (Q5LRT0; physiological direction left-to-right; experimental; PMID:24443527)

Literature: PMID:21562561, PMID:24443527
